Category: Hibernation, Myocardial
Organism: Homo sapiens
Source: DisGeNet, disease

Members (4):
1. ATP2A2, NOS2, PLN, TNF